A KEGG ortholog group

Pathways:
  Ribosome biogenesis in eukaryotes (map03008)

Functional classification:
  KEGG Orthology (KO) > Brite Hierarchies > Protein families: genetic information processing > Ribosome biogenesis
  KEGG Orthology (KO) > Brite Hierarchies > Protein families: genetic information processing > Transfer RNA biogenesis
  KEGG Orthology (KO) > Brite Hierarchies > Protein families: genetic information processing > Mitochondrial biogenesis
  Enzymes > 3. Hydrolases > 3.1  Acting on ester bonds > 3.1.26  Endoribonucleases producing 5'-phosphomonoesters > 3.1.26.5  ribonuclease P
  Ribosome biogenesis > Eukaryotic type > Pre-60S particles > RNases > RNase MRP
  Transfer RNA biogenesis > Eukaryotic type > 5'processing factors > Ribonucrease P
  Mitochondrial biogenesis > Mitochondrial DNA transcription, translation, and replication factors > Mitochondrial transcription and translation factors > RNase MRP

Name of this ortholog: ribonuclease P/MRP protein subunit RPP20
KEGG ortholog K14527
Symbol: RPP20, POP7
EC: 3.1.26.5

Genes in model organisms:
  Homo sapiens (human): POP7
  Mus musculus (house mouse): Pop7
  Drosophila melanogaster (fruit fly): Rpp20
  Caenorhabditis elegans (nematode): Y62E10A.24
  Rattus norvegicus (rat): Pop7
  Danio rerio (zebrafish): pop7
  Schizosaccharomyces pombe (fission yeast): pop7

Cross-references:
  GO: 0004526

References:
  Hands-Taylor KL et al. Heterodimerization of the human RNase P/MRP subunits Rpp20 and Rpp25 is a prerequisite for interaction with the P3 arm of RNase MRP RNA. Nucleic Acids Res 38:4052-66 (2010) doi:10.1093/nar/gkq141
